Reaction: PMF [side 1] + beta-cyclodextrin [side 2] = PMF [side 2] + beta-cyclodextrin [side 1]
Mass and charge balanced. Transport between compartments.
Compounds:
- PMF (MNXM01; mnx:PMF), H, charge 1, SMILES [H+]
- beta-cyclodextrin (MNXM729519; chebi:495055), C42H70O35, charge 0, SMILES OC[C@H]1O[C@@H]2O[C@H]3[C@H](O)[C@@H](O)[C@@H](O[C@H]4[C@H](O)[C@@H](O)[C@@H](O[C@H]5[C@H](O)[C@@H](O)[C@@H](O[C@H]6[C@H](O)[C@@H](O)[C@@H](O[C@H]7[C@H](O)[C@@H](O)[C@@H](O[C@H]8[C@H](O)[C@@H](O)[C@@H](O[C@H]1[C@H](O)[C@H]2O)O[C@@H]8CO)O[C@@H]7CO)O[C@@H]6CO)O[C@@H]5CO)O[C@@H]4CO)O[C@@H]3CO

The same reaction in each source database:
- ModelSEED: H+ [inside] + Betadex [outside] = H+ [outside] + Betadex [inside]

Names: TRANS-RXNAVI-27596.ce.brachyexp.CPD-3781_CPD-3781

Source identifiers: ModelSEED rxn29834
MetaNetX MNXR179019
